TAOK2 (Homo sapiens): relations recorded in HumanCyc
The pairs below are inferred automatically from reactions and complexes. Any citations are for those, not for the pair itself.

TAOK2 catalyses a step that follows the step catalysed by OGA [PMID 11788610].